Text mining of the figure suggests these Homo sapiens genes: APC, RHO, RYK

Caption: Wnt signaling pathways. A, canonical Wnt signaling. Wnt binding to Fzd CRD initiates the destabilization of the cytoplasmic destruction complex (adenomatous polyposis coli protein (APC), Axin, GSK3, CK1, and Dvl). This allows cytosolic β-catenin (β-cat) accumulation and subsequent translocation to the nucleus where it binds to T cell factor/lymphoid enhancer-binding factor (TCF/LEF) transcription factors to transcribe Wnt target genes. SFRPs antagonize this cascade, and β-catenin is polyubiquitinated by β-transducin repeats-containing protein (β-TrCP) and degraded by proteolysis. B, the Wnt/Ca2+pathway. Wnt binding to Fzd CRD or Ryk co-receptor activates Dvl, which stimulates calcium release. Downstream effectors PKC, calmodulin-dependent protein kinase II (CaMKII), and Cn activate transcription factors cAMP-response element-binding protein (CREB), NF-κB, and nuclear factor of activated T cells (NFAT). C, the PCP pathway. Wnt stimulation is effected initially through Fzd-Dvl interaction and co-receptors ROR/Ryk and passed through multiple effectors (Rac, phospholipase C (PLC), Disheveled-associated activator of morphogenesis (DAAM)) downstream to ROCK and JNK. ROCK regulates the actin cytoskeleton, and JNK activates AP1 and JUN transcription factors to regulate cell polarity and migration.
Paper: Structure-based prediction of Wnt binding affinities for Frizzled-type cysteine-rich domains. Mark Agostino, et al. J Biol Chem. 2017 Jul 7;292(27):11218-11229. PMC5500790, F1
Pathway figure: Wnt signaling pathways
